Organism: Enterobacteriales
Source: RegPrecise 3
Regulator type: Transcription factor
Regulation mode: repressor
Genomes: Salmonella typhimurium LT2 (4 genes); Yersinia pestis KIM (2 genes); Erwinia carotovora subsp. atroseptica SCRI1043 (3 genes); Photorhabdus luminescens subsp. laumondii TTO1 (2 genes); Klebsiella pneumoniae subsp. pneumoniae MGH 78578 (4 genes); Citrobacter koseri ATCC BAA-895 (4 genes); Serratia proteamaculans 568 (4 genes); Enterobacter sp. 638 (4 genes); Escherichia coli str. K-12 substr. MG1655 (4 genes); Proteus mirabilis HI4320 (2 genes); Erwinia amylovora ATCC 49946 (2 genes)
Most common sites: TGTTTAGTAAATTAAACA, TGTTTAGCATATAAAACA, TGTTTATTGTACTAAACG, TGTTTAGGATAAAAAACA, TGTTTAGGATAAAAAACT, TGTTTAGTAGGCTAAACA

Regulated gene orthologs, most conserved first:
- pnuC (Ribosyl nicotinamide transporter, PnuC-like): 11 of 11 genomes (STM0757, y3051, ECA1379, plu1469, KPN_00755, CKO_02389, Spro_1283, Ent638_1242, b0751, PMI0588, EAM_1188)
- nadA (Quinolinate synthetase (EC 4.1.99.-)): 10 of 11 genomes (STM0756, y3052, ECA1378, plu1468, KPN_00754, CKO_02390, Spro_1282, Ent638_1241, b0750, EAM_1187)
- pncB (Nicotinate phosphoribosyltransferase (EC 2.4.2.11)): 6 of 11 genomes (STM1004, KPN_00967, CKO_02134, Spro_1732, Ent638_1450, b0931)
- nadB (L-aspartate oxidase (EC 1.4.3.16)): 5 of 11 genomes (STM2641, KPN_02899, CKO_00208, Ent638_3061, b2574)
- nadR (NadR transcriptional regulator / Nicotinamide-nucleotide adenylyltransferase, NadR family (EC 2.7.7.1) / Ribosylnicotinamide kinase (EC 2.7.1.22)): 2 of 11 genomes (ECA0463, Spro_0668)
- niaP (Niacin transporter, MFS family): 1 of 11 genomes (PMI0164)

Regulog: NadR - Enterobacteriales
Biological process: NAD biosynthesis
Effector: NAD
Regulator family: NadR
